Organism: Homo sapiens
Location: Cell membrane; Single-pass membrane protein (Potential)
General function: Involved in calcium ion binding
Specific function: Potential calcium-dependent cell-adhesion protein
Domains: Cadherin (PF00028), Cadherin_2 (PF08266)

Associated metabolites:
Calcium

Gene Ontology:
Component: cell part; membrane; plasma membrane
Function: ion binding; cation binding; metal ion binding; binding; calcium ion binding
Process: cellular process; cell adhesion; cell-cell adhesion; homophilic cell adhesion

References:
PMID 14702039, PMID 19690332, PMID 11230163, PMID 10380929, PMID 11322959

Protein: Putative protocadherin beta-18 (gene PCDHB18, UniProt Q96TA0, HMDBP07907, locus 5q31); also called PCDH-beta-18, PCDH-psi2